Organism: Listeria welshimeri serovar 6b (strain ATCC 35897 / DSM 20650 / CCUG 15529 / CIP 8149 / NCTC 11857 / SLCC 5334 / V8)

Sub-pathway: sn-glycerol 3-phosphate from glycerol
Step 1 of 1: Glycerol kinase, gene glpK (lwe1551), UniProt A0AIY7, EC 2.7.1.30
  glycerol + ATP = sn-glycerol 3-phosphate + ADP + H(+) [RHEA:21644]
  Regulation: Activated by phosphorylation and inhibited by fructose 1,6-bisphosphate (FBP).
  Function: Key enzyme in the regulation of glycerol uptake and metabolism. Catalyzes the phosphorylation of glycerol to yield sn-glycerol 3-phosphate.
  Evidence for the pathway: by sequence model

Pathway: glycerol degradation via glycerol kinase pathway (polyol metabolism) in Listeria welshimeri serovar 6b (strain ATCC 35897 / DSM 20650 / CCUG 15529 / CIP 8149 / NCTC 11857 / SLCC 5334 / V8).
